Type: synthetic organic

Targets:
1. phosphatidylinositol-4,5-bisphosphate 3-kinase catalytic subunit alpha [PIK3CA] (inhibitor, inhibition; pIC50 9.1; human; PMID 31335136)
2. phosphatidylinositol-4,5-bisphosphate 3-kinase catalytic subunit beta [PIK3CB] (inhibitor, inhibition; pIC50 9.1; human; PMID 31335136)
3. phosphatidylinositol-4,5-bisphosphate 3-kinase catalytic subunit delta [PIK3CD] (inhibitor, inhibition; pIC50 9.0; human; PMID 31335136)
4. phosphatidylinositol-4,5-bisphosphate 3-kinase catalytic subunit gamma [PIK3CG] (inhibitor, inhibition; pIC50 8.8; human; PMID 31335136)

Ligand: compound 5d [PMID: 31335136]